# Ribose-phosphate pyrophosphokinase 5 (PRS5, YOL061W, UniProt Q12265); also called Phosphoribosyl pyrophosphate synthase 5

Organism: Saccharomyces cerevisiae S288C
EC: 2.7.6.1
Location: Cytoplasm
General function: Involved in magnesium ion binding
Specific function: 5-phosphoribose 1-diphosphate synthase involved in nucleotide, histidine, and tryptophan biosynthesis. Active in heteromultimeric complexes with other 5-phosphoribose 1- diphosphate synthases (PRS2, PRS3, PRS4 and PRS5)

## Pathways
Histidine Biosynthesis (PW002418); Pentose phosphate pathway (ec00030); Purine metabolism (ec00230)

## Reactions
D-Ribose 5-phosphate + Adenosine triphosphate => Adenosine monophosphate + hydron + Phosphoribosyl pyrophosphate
Adenosine triphosphate + alpha-D-ribose 5-phosphate <=> Adenosine monophosphate + hydron + Phosphoribosyl pyrophosphate

## Metabolites
Adenosine monophosphate; Adenosine triphosphate; D-Ribose 5-phosphate; Phosphoribosyl pyrophosphate; alpha-D-ribose 5-phosphate; hydron

## Gene Ontology
Function: transferase activity, transferring phosphorus-containing groups; diphosphotransferase activity; ribose phosphate diphosphokinase activity; binding; ion binding; cation binding; metal ion binding; catalytic activity; transferase activity; magnesium ion binding
Process: metabolic process; cellular biosynthetic process; nucleoside monophosphate metabolic process; nitrogen compound metabolic process; nucleoside monophosphate biosynthetic process; cellular nitrogen compound metabolic process; nucleotide biosynthetic process; nucleobase, nucleoside, nucleotide and nucleic acid metabolic process; nucleobase, nucleoside and nucleotide metabolic process; nucleoside phosphate metabolic process; ribonucleoside monophosphate biosynthetic process; nucleotide metabolic process; biosynthetic process; nucleoside metabolic process

## References
PMID 8789261, PMID 9169874, PMID 9829955, PMID 10212224, PMID 11875433, PMID 14562095, PMID 14562106, PMID 15280369, PMID 15665377, PMID 17330950, PMID 17287358, PMID 17563356, PMID 18407956